A drug

Efficacy:
Active immunization (influenza virus)

Diseases:
Influenza disease

Interactions:
DDI search

The drug described above: Influenza vaccine live, intranasal
KEGG drug D12874
Also called: Live attenuated influenza virus vaccine, intranasal; Influenza vaccine (live attenuated, nasal); Flumist (TN); Fluenz (TN)

Classification:
Anatomical Therapeutic Chemical (ATC) classification > J ANTIINFECTIVES FOR SYSTEMIC USE > J07 VACCINES > J07B VIRAL VACCINES > J07BB Influenza vaccines > J07BB03 Influenza, live attenuated
Therapeutic category of drugs in Japan > 6  Agents against pathologic organisms and parasites > 63  Biological preparations > 631  Vaccines > 6313  Viral vaccines
New drug approvals in the USA [br08319.html] > New molecular entities and new therapeutic biological products
New drug approvals in Europe [br08329.html] > European public assessment reports (EPAR) authorised medicine
New drug approvals in Japan [br08318.html] > Drugs with new active ingredients
New drug approvals in the USA, Europe and Japan [br08328.html] > Approval dates by FDA, EMA and PMDA

Comment:
Therapeutic category: 6313
ATC code: J07BB03
Product: D12874<JP/US>

Cross-references:
PubChem: 497621287
